Fondaparinux
Homo sapiens, Comparative Toxicogenomics Database, MeSH D000077425

Fondaparinux results in decreased activity of protein:
- F10 (PMID 16084352)
